Glycine biosynthesis in Dictyoglomus thermophilum (strain ATCC 35947 / DSM 3960 / H-6-12)

Class: Amino-acid biosynthesis

Sub-pathway: glycine from L-serine
Step 1 of 1: Serine hydroxymethyltransferase, gene glyA (DICTH_0652), UniProt B5YDB7, EC 2.1.2.1
  (6R)-5,10-methylene-5,6,7,8-tetrahydrofolate + glycine + H2O = (6S)-5,6,7,8-tetrahydrofolate + L-serine [RHEA:15481]
  Cofactors: pyridoxal 5'-phosphate
  Location: Cytoplasm
  Evidence for the pathway: by sequence model
